Imazosulfuron: biotransformation pathway (enviPath, EAWAG-SOIL)

Under aerobic conditions imazosulfuron is moderately fast degraded in soil with a half-life between 20 and 80 days. Imazosulfuron is mineralized to a low extent. The two metabolites IPSN and HMS were considered as major products of imazosulfuron, which both had an AR value over 10%. The degradation of HMS to IPSN is fast with a half-life of HSM between 8 to 15 days. Furthermore, IPSN is degraded rather slow with a half-life between 80 to 100 days. The two minor compounds ADPM and UDPM were fast to moderately degraded with half-lives of around 5 days and 45 days, respectively. 14C-imazusulfuron degraded in all aerobic soils by several mechanisms including microbial degradation. The transformation products are further degraded to non-extractable residues.